Curated chemical-gene interactions, Comparative Toxicogenomics Database
Organism: Canis lupus familiaris

Effects on cell and tissue processes:
- the compound results in decreased glycolytic process, in Kidney, Cell Line (PMID 2995983)

Compound: Methionine (MeSH D008715)
